Pathway figure: The simplified mesocorticolimbic pathway in the rodent brain
Paper: DNA Methylation Dynamics and Cocaine in the Brain: Progress and Prospects. Kathryn Vaillancourt, et al. Genes (Basel). 2017 May;8(5):138. PMC5448012, F1
Text mining of the figure suggests these Homo sapiens genes: AMELX, CFP, CPB2

Caption: The simplified mesocorticolimbic pathway in the rodent brain. Solid black lines represent dopaminergic projection; dashed blue lines represent GABAergic projections and dotted red lines represent glutamatergic projections. Regions in green are implicated in the drug craving, blue in binge, and red in the withdrawal stages of the addiction cycle. PFC = prefrontal cortex; Hipp = hippocampus; CPu = caudate and putamen; NAc = nucleus accumbens; AMG = amygdala; VTA = ventral tegmental area.
